Cytochrome P-450 11beta (UniProt O97747, BMDBP01464)

Organism: Bos taurus
Type: enzyme
General function: Involved in electron carrier activity

Associated metabolites:
Heme